Reaction: 1,2-Diacyl-sn-glycerol(18:1(9Z)/20:5(5Z,8Z,11Z,14Z,17Z)) + Phosphatidylethanolamine(18:1(9Z)/20:5(5Z,8Z,11Z,14Z,17Z)) = Triacylglycerol (18:1(9Z)/20:5(5Z,8Z,11Z,14Z,17Z)/20:5(5Z,8Z,11Z,14Z,17Z)) + 1-Oleoylglycerophosphoethanolamine (Delta 9)
Not balanced or not checked.
Compounds:
- 1,2-Diacyl-sn-glycerol(18:1(9Z)/20:5(5Z,8Z,11Z,14Z,17Z)) (MNXM1091549; biggM:12dgr1819Z205n3)
- Phosphatidylethanolamine(18:1(9Z)/20:5(5Z,8Z,11Z,14Z,17Z)) (MNXM1093883; biggM:pe1819Z205n3)
- Triacylglycerol (18:1(9Z)/20:5(5Z,8Z,11Z,14Z,17Z)/20:5(5Z,8Z,11Z,14Z,17Z)) (MNXM1094218; biggM:tag1819Z205n3205n3)
- 1-Oleoylglycerophosphoethanolamine (Delta 9) (MNXM9584; biggM:peole_hs), C23H46NO7P, charge 0, SMILES CCCCCCCC/C=C/CCCCCCCC(=O)OCC(O)COP(=O)(O)OCCN

The same reaction in each source database:
- BiGG: 1-Acyl-sn-glycero-3-phosphoethanolamine (n-C18:1) + Triacylglycerol (18:1(9Z)/20:5(5Z,8Z,11Z,14Z,17Z)/20:5(5Z,8Z,11Z,14Z,17Z)) = 1,2-Diacyl-sn-glycerol(18:1(9Z)/20:5(5Z,8Z,11Z,14Z,17Z)) + Phosphatidylethanolamine(18:1(9Z)/20:5(5Z,8Z,11Z,14Z,17Z))

Names: Phospholipid: diacylglycerol acyltransferase (18:1(9Z)/20:5(5Z,8Z,11Z,14Z,17Z)/20:5(5Z,8Z,11Z,14Z,17Z))

Source identifiers: BiGG PLDAGAT_OLE_EPA_EPA_PE_13_c
MetaNetX MNXR161799
